Protein localization to pericentriolar material enabled by odf2a Drer
Organism: Danio rerio
Type: Gene Ontology causal activity model

Activities:
1. activity of odf2a [PMID 35609215]
   is causally upstream of or within protein localization to pericentriolar material [PMID 35609215]

Gene products: odf2a